Birc6 (MGI:MGI:1276108)
Organism: Mus musculus
Type: Gene Ontology causal activity model

Annotated activities:
- Birc6 acts causally upstream of or within positive regulation of cell population proliferation [PMID 15887267]
- Birc6 acts causally upstream of or within protein ubiquitination [PMID 9628897]
- Birc6 acts causally upstream of or within spongiotrophoblast layer development (results in development of extraembryonic component) [PMID 15485903]
- Birc6 acts causally upstream of or within regulation of cell population proliferation (occurs in extraembryonic component) [PMID 15485903]
- Birc6 acts causally upstream of or within labyrinthine layer development (results in development of extraembryonic component) [PMID 15485903]
- Birc6 acts causally upstream of or within negative regulation of apoptotic process [PMID 15300255]
- Birc6 has ubiquitin conjugating enzyme activity [PMID 9628897]
Other statements:
- Birc6 (located in membrane) [PMID 9628897]